Target: hsa-miR-93-3p
Organism: Homo sapiens
Identifier: MIMAT0004509

Regulation collected from pathway and interaction resources:
- MYC (Myc proto-oncogene protein) represses transcription of hsa-miR-93-3p [TransmiR; PMID 20878079, 23028803]
- MYCN (N-myc proto-oncogene protein) activates (majority of sources) or inhibits hsa-miR-93-3p [TransmiR; PMID 20080637, 27167114]
- AHR (Aryl hydrocarbon receptor) induces transcription of hsa-miR-93-3p [TransmiR; PMID 24798859]
- ARNT (Aryl hydrocarbon receptor nuclear translocator) induces transcription of hsa-miR-93-3p [TransmiR; PMID 24798859]
- ATF4 (Cyclic AMP-dependent transcription factor ATF-4) represses transcription of hsa-miR-93-3p [TransmiR; PMID 22739985]
- E2F1 (Transcription factor E2F1) regulates transcription of hsa-miR-93-3p [TransmiR; PMID 19034270]
- JUN (Transcription factor Jun) induces transcription of hsa-miR-93-3p [TransmiR; PMID 24292682]
- MAX (Protein max) induces transcription of hsa-miR-93-3p [TransmiR; PMID 20080637]
- NFE2L2 (Nuclear factor erythroid 2-related factor 2) represses transcription of hsa-miR-93-3p [TransmiR; PMID 22739985]
- SP7 (Transcription factor Sp7) represses transcription of hsa-miR-93-3p [TransmiR; PMID 22467200]
- TAFAZZIN (Tafazzin) induces transcription of hsa-miR-93-3p [TransmiR; PMID 27797825]
- TEAD1 (Transcriptional enhancer factor TEF-1) induces transcription of hsa-miR-93-3p [TransmiR; PMID 27797825]
- WWTR1 (WW domain-containing transcription regulator protein 1) induces transcription of hsa-miR-93-3p [TransmiR; PMID 27797825]
- YAP1 (Transcriptional coactivator YAP1) induces transcription of hsa-miR-93-3p [TransmiR; PMID 27797825]